Text mining of the figure suggests these Homo sapiens genes: CXCL10, CXCL11, CXCL12, CXCL13, CXCL14, CXCL9, PF4, CXCL1, CXCL2, CXCL3, CXCL5, CXCL6, CXCL8, PPBP, FZD4, NMUR1, LPAR3, LGR6, MRGPRX3, MRGPRX4, GPR151, OXER1, GPRC6A, MRGPRX1, VN1R17P, GPR166P, GRM1, GRM2, GRM3, GRM4, GRM5, GRM6, GRM7, GRM8, CASR, GABBR1, GABBR2, GPR156, GPR158, GPR179, GPRC5A, GPRC5B, GPRC5C, GPRC5D, CXADR, PRKAR1A, SPG7, NR1I3, TRIM13, CXADRP1, CARTPT

Caption: From Direct Targeting to Functional Enhancement: The Dual Roles of GPCRs in CAR‐T Cell Therapy. A) Direct targeting: CAR‐T cells are engineered to directly target GPCRs on the surface of tumor cells. B) Targeting the Chemokine Signaling Axis: CAR‐T cells co‐express chemokine receptors or chemokines that guide them to the tumor site. C) Targeting the Non‐Chemokine Signaling Axis: Incorporating GPCR‐derived domains as co‐stimulatory elements can enhance specific functional properties of CAR‐T cells (Left); Overexpression of T cell‐potentiating GPCRs in CAR‐T cells modulates their proliferation and differentiation through activation of downstream signaling pathways; Engineering CAR‐T cells to secrete modulators such as antagonists, agonists, cytokines, or nanobodies enables remodeling of the tumor microenvironment and enhances therapeutic efficacy (Right). D) GPCR‐Related Synthetic Switches for CAR‐T Cells: When a cell surface antigen (such as a GPCR) binds to the scFv/nanobody domain of a SynNotch receptor, it induces the release of the intracellular transcription factor domain into the nucleus. This engineered transcription factor then binds to a specific, user‐defined promoter (e.g., Gal4 UAS), which controls the CAR transgene, thereby driving its high‐level and specific expression (Left). The binding of a soluble target antigen to the nanobody‐based autoinhibition module relieves the steric hindrance, activating the native GPCR.The activated GPCR triggers its intrinsic downstream signaling pathway, leading to the production of second messengers (e.g., cAMP). This leads to activation and expression of the CAR gene under the control of cAMP response elements (Right). By Figdraw: APSII09009
Paper: GPCRs in CAR‐T Cell Immunotherapy: Expanding the Target Landscape and Enhancing Therapeutic Efficacy. Zhuoqun Liu, et al. Adv Sci (Weinh). 2026 Jun;13(35). PMC13292176, F3
Pathway figure: From Direct Targeting to Functional Enhancement: The Dual Roles of GPCRs in CAR‐T Cell Therapy
